Organism: Homo sapiens
EC: 2.7.11.1
General function: Involved in protein kinase activity
Specific function: ATP + a protein = ADP + a phosphoprotein
Domains: Pkinase (PF00069)

Associated metabolites:
Magnesium; Adenosine triphosphate; ADP

Gene Ontology:
Function: catalytic activity; protein serine/threonine kinase activity; protein kinase activity; binding; purine nucleoside binding; adenyl nucleotide binding; nucleoside binding; adenyl ribonucleotide binding; kinase activity; atp binding; transferase activity, transferring phosphorus-containing groups; transferase activity
Process: phosphate metabolic process; cellular metabolic process; protein amino acid phosphorylation; metabolic process; phosphorus metabolic process; phosphorylation

References:
PMID 15489334, PMID 18669648, PMID 15164054, PMID 16959974, PMID 17344846, PMID 12471243

Protein: Serine/threonine-protein kinase 32C (gene STK32C, UniProt Q86UX6, HMDBP08818, locus 10q26.3); also called PKE, YANK3